Pathway: phylloquinone biosynthesis
Organism: Arabidopsis thaliana (Mouse-ear cress)

Class: Cofactor biosynthesis

Member: 1,4-dihydroxy-2-naphthoyl-CoA thioesterase 1, gene DHNAT1 (At1g48320), UniProt Q9SX65, EC 3.1.2.-
  Location: Peroxisome
  Function: Catalyzes the hydrolysis of the thioester bond of 1,4-dihydroxy-2-naphthoyl-CoA (DHNA-CoA) in peroxisomes, a necessary step to form the naphthoquinone ring of phylloquinone (vitamin K(1)). Is not active on benzoyl-CoA, phenylacetyl-CoA, succinyl-CoA and palmitoyl-CoA thioesters.
  Evidence for the pathway: curator inference (PMID:22372525)
Member: 1,4-dihydroxy-2-naphthoyl-CoA thioesterase 2, gene DHNAT2 (At5g48950), UniProt Q9FI76, EC 3.1.2.-
  Location: Peroxisome
  Function: Catalyzes the hydrolysis of the thioester bond of 1,4-dihydroxy-2-naphthoyl-CoA (DHNA-CoA) in peroxisomes, a necessary step to form the naphthoquinone ring of phylloquinone (vitamin K(1)). Displayed also slight thioesterase activity towards benzoyl-CoA. Is not active on phenylacetyl-CoA, succinyl-CoA and palmitoyl-CoA thioesters.
  Evidence for the pathway: curator inference (PMID:22372525)
